Proposed metabolic pathway of lactulose metabolismin NTS was constructed based on differential gene expression analysis, functional prediction, and cellular localization
Lactulose-Induced Transcriptional Reprogramming and Repression of Persistence-Associated Phenotypes in Non-Typhoidal Salmonella enterica. Juned Ahmed, et al. Pathogens. 2026 Jun;15(6). PMC13304739, F2

The proposed metabolic pathway of lactulose metabolismin NTS was constructed based on differential gene expression analysis, functional prediction, and cellular localization. Genes upregulated in response to lactulose are circled in green, and their product/enzyme names are shown as blue text. Genes showing higher logCPM expression in the presence of lactulose are highlighted with orange circles; however, these genes do not meet all the defined thresholds for differential expression (logFC = ±1 and logCPM = 3.5). The figure was created with Biorender (biorender.com)
